Functional roles, each with the reactions it catalyses.

ATP-dependent DNA ligase (EC 6.5.1.1)
  (nothing) <=> DNA replication (rxn13783)
DNA ligase (EC 6.5.1.2)
  (nothing) <=> DNA replication (rxn13783)

These steps belong to the SEED subsystem DNA Repair Base Excision.
Class: DNA Metabolism > DNA repair